Organism: Homo sapiens
Source: UniProt keyword, keyword

Members (5):
- ADI1, AFP, ARMT1, CLP1, PANK4

Category: Nickel